Enzyme: Txk
Organism: Mus musculus
Source: iPTMnet
Note: the organism is that of the substrates

Substrates (phosphorylation sites) (1):
- Txk (TXK tyrosine kinase): Y420 (UniProt); Y91 (UniProt); PMID 11353545, 17947660
